DCXR (Homo sapiens): relations recorded in HumanCyc
These relations were computed from reaction records, so a cited paper may support only one of the underlying steps.

DCXR catalyses a step that precedes the step catalysed by SORD [PMID 2691249, 3365415, 4392213, 8487505, 8722620, 11882650 and 3 more].